Reduced, PTGS1 function leads to Decreased, mucosal blood flow
Key event relationship 1534, AOP-Wiki
Upstream event: Reduced, PTGS1 function
Downstream event: Decreased, mucosal blood flow

Part of:
- NSAID induced PTGS1 inactivation to gastric ulcer (AOP 227)